Pathway figure: Signaling of pro-inflammatory cytokines IL-1B, IL-6, and IL-8, causing alterations in the actin cytoskeleton by signaling through the RhoA/ROCK or Rac1 pathway
Paper: Articular Chondrocyte Phenotype Regulation through the Cytoskeleton and the Signaling Processes That Originate from or Converge on the Cytoskeleton: Towards a Novel Understanding of the Intersection between Actin Dynamics and Chondrogenic Function. Jasmin C. Lauer, et al. Int J Mol Sci. 2021 Mar;22(6):3279. PMC8004672, F6
Automatic matches of the figure's words to Homo sapiens gene names (unchecked): IL18, IL6, CXCL8, RAC1, RHOA, ROCK2, ROCK1, ACTA1, ACTA2, ACTG1, ACTB, ACTC1, ACTG2

Caption: Signaling of pro-inflammatory cytokines IL-1β, IL-6, and IL-8, causing alterations in the actin cytoskeleton by signaling through the RhoA/ROCK or Rac1 pathway. Abbreviations: IL-1β: interleukin-1β, IL-6: interleukin-6, IL-8, interleukin-8, ROCK: Rho-kinase.
